MNXR133580: methylamine dehydrogenase (amicyanin)

Reaction: Reduced acceptor + 8-Aminooctanal + NH4(+) = 1,8-diaminooctane + Acceptor + H2O
Not balanced or not checked.
Compounds:
- Reduced acceptor (MNXM1102420; sabiorkM:3063)
- 8-Aminooctanal (MNXM166694; sabiorkM:23029), C8H17NO, charge 0, SMILES NCCCCCCCC=O
- NH4(+) (MNXM729302; chebi:28938), H4N, charge 1, SMILES [H][N+]([H])([H])[H]
- 1,8-diaminooctane (MNXM32408; chebi:73112), C8H20N2, charge 0, SMILES NCCCCCCCCN
- Acceptor (MNXM8975; keggC:C00028)
- H2O (WATER; mnx:WATER), H2O, charge 0, SMILES [H]O[H]
EC numbers: 1.4.9.1 (methylamine dehydrogenase (amicyanin))

The same reaction in each source database:
- SABIO-RK 7958: H2O + Acceptor + 1,8-Diaminooctane = NH3 + Reduced acceptor + 8-Aminooctanal
